A KEGG ortholog group

[Functional classification]
KEGG Orthology (KO) > Brite Hierarchies > Protein families: signaling and cellular processes > Transporters
Transporters > ABC transporters, prokaryotic type > Metallic cation, iron-siderophore and vitamin B12 transporters > Energy-coupling factor transporter

The ortholog described above: energy-coupling factor transport system substrate-specific component
KEGG ortholog K24620
Symbol: ykoF

[Genes in model organisms]
Bacillus subtilis subsp. subtilis 168: thiU

[References]
Devedjiev Y et al. The structure and ligand binding properties of the B. subtilis YkoF gene product, a member of a novel family of thiamin/HMP-binding proteins. J Mol Biol 343:395-406 (2004) PMID:15451668
Schyns G et al. Isolation and characterization of new thiamine-deregulated mutants of Bacillus subtilis. J Bacteriol 187:8127-36 (2005) PMID:16291685
